Benzothiazoles
Homo sapiens, Comparative Toxicogenomics Database, MeSH D052160

Benzothiazoles metabolite results in decreased expression of mRNA:
- BCL2, BCL2L1 (PMID 23339777)

Benzothiazoles metabolite results in increased expression of mRNA:
- BAX (PMID 23339777)

Effects on cell and tissue processes:
- Benzothiazoles analog results in increased negative regulation of cell migration, in Melanocytes, Cell Line, Tumor (PMID 29574239)
- Benzothiazoles analog results in increased negative regulation of cell population proliferation, in Melanocytes, Cell Line, Tumor (PMID 29574239)
- Benzothiazoles analog results in increased positive regulation of cell death, in Melanocytes, Cell Line, Tumor (PMID 29574239)
- Benzothiazoles analog results in increased positive regulation of DNA catabolic process, in Melanocytes, Cell Line, Tumor (PMID 29574239)
